(R)-pantothenate biosynthesis in Cereibacter sphaeroides (strain KD131 / KCTC 12085) (Rhodobacter sphaeroides)

Class: Cofactor biosynthesis

Sub-pathway: (R)-pantothenate from (R)-pantoate and beta-alanine
Step 1 of 1: Pantothenate synthetase, gene panC (RSKD131_0056), UniProt B9KLD3, EC 6.3.2.1
  (R)-pantoate + beta-alanine + ATP = (R)-pantothenate + AMP + diphosphate + H(+) [RHEA:10912]
  Location: Cytoplasm
  Evidence for the pathway: by sequence model
